Curated chemical-gene interactions, Comparative Toxicogenomics Database
Organism: Homo sapiens

Interactions in context:
- [AKR1B1 protein results in increased reduction of Acetoin] which results in increased chemical synthesis of the compound (PMID 23295224)
- [AKR1B10 protein results in increased reduction of Acetoin] which results in increased chemical synthesis of the compound (PMID 23295224)
- ALDH2 protein results in increased metabolism of the compound (PMID 10064379)

Compound: 2,3-butylene glycol (MeSH C026978)
